Pathway figure: Significantly differentially expressed genes in important metabolic pathways, including the glycolysis pathway, the pentose phosphate pathway, the TCA cycle, and the amphotericin precursors synthesis
Paper: Comparative Transcriptome Analysis of Streptomyces nodosus Mutant With a High-Yield Amphotericin B. Kai Huang, et al. Front Bioeng Biotechnol. 2020;8:621431. PMC7882699, F7

Caption: Significantly differentially expressed genes in important metabolic pathways, including the glycolysis pathway, the pentose phosphate pathway, the TCA cycle, and the amphotericin precursors synthesis. The red arrow in the metabolic pathway diagram represents gene upregulation. The blue arrow represents gene downregulation. The fold difference in gene expression is presented in histograms. The red column represents gene upregulation, and the dark green column represents gene downregulation. (a) SNOD_RS32555 sugar kinase. (b) SNOD_RS25490 sugar kinase. (c) SNOD_RS24025 phosphoglycerate mutase. (d) SNOD_RS06850 phosphoglycerate mutase. (e) SNOD_RS27415 glucose-6-phosphate dehydrogenase. (f) SNOD_RS10480 O-methyltransferase. (g) SNOD_RS16575 6-phosphogluconate dehydrogenase. (h) SNOD_RS16815 pyruvate dehydrogenase. (i) SNOD_RS16810 pyruvate dehydrogenase. (j) SNOD_RS14500 citrate synthase. (k) SNOD_RS29275 TetR/AcrR family transcriptional regulator. (l) SNOD_RS26215 pyruvate carboxylase. (m) Unlabeled gene2 2-oxoglutarate dehydrogenase. (n) SNOD_RS04655 succinate dehydrogenase. (o) SNOD_RS20250 propionyl-CoA carboxylase. (p) SNOD_RS22165 methylmalonyl-CoA epimerase. (q) SNOD_RS26855 methylmalonyl-CoA mutase.
